Complex: Ubiquitin E3 ligase (Cul3, ENC1, Rbx1)
Species: Mammalia
Database: CORUM
Synonyms: Ubiquitin E3 ligase (Cul3, KLHL37, Rbx1)
Functions: cullin-RING ubiquitin ligase complex
Cell line: COS1 cells
Purification: anti tag coimmunoprecipitation
Reference: PMID 15983046

Subunits (3):
- Cul3: Cullin-3
- ENC1: Ectoderm-neural cortex protein 1
- Rbx1: Protein Rbx1
